DTTP biosynthesis in Shewanella sp. (strain MR-7)

Class: Pyrimidine metabolism

Member: Thymidylate synthase, gene thyA (Shewmr7_2943), UniProt Q0HSH8, EC 2.1.1.45
  dUMP + (6R)-5,10-methylene-5,6,7,8-tetrahydrofolate = 7,8-dihydrofolate + dTMP [RHEA:12104]
  Location: Cytoplasm
  Evidence for the pathway: by sequence model
